# oxidized glycerophosphocholine

SwissLipids class SLM:000782260.
Parent class: 1,2-diacyl-sn-glycero-3-phosphocholine
Formula: C10H18NO8PR2
SMILES: P(OC[C@@H](COC(*)=O)OC(*)=O)(=O)(OCC[N+](C)(C)C)[O-]
ChEBI: CHEBI:167115
Lipid structures in the class: 2